MNXR173072: sucrose:sucrose 1'-beta-D-fructosyltransferase

Reaction: 2 sucrose (MNXM1104180) = beta-D-glucose (MNXM1364060) + 1(F)-beta-D-fructosylsucrose (MNXM6568)
Mass and charge balanced.
Compounds:
- sucrose (MNXM1104180; chebi:17992), C12H22O11, charge 0, SMILES OC[C@H]1O[C@@](CO)(O[C@H]2O[C@H](CO)[C@@H](O)[C@H](O)[C@H]2O)[C@@H](O)[C@@H]1O
- beta-D-glucose (MNXM1364060; chebi:15903), C6H12O6, charge 0, SMILES OC[C@H]1O[C@@H](O)[C@H](O)[C@@H](O)[C@@H]1O
- 1(F)-beta-D-fructosylsucrose (MNXM6568; chebi:16885), C18H32O16, charge 0, SMILES OC[C@H]1O[C@@](CO)(OC[C@@]2(O[C@H]3O[C@H](CO)[C@@H](O)[C@H](O)[C@H]3O)O[C@H](CO)[C@@H](O)[C@@H]2O)[C@@H](O)[C@@H]1O
EC numbers: 2.4.1.99 (sucrose:sucrose fructosyltransferase)

The same reaction in each source database:
- ModelSEED rxn15003 (sucrose:sucrose 1'-beta-D-fructosyltransferase; R00015): 2 Sucrose = beta-D-Glucose + 1F-beta-D-Fructosylsucrose
- ModelSEED rxn23731 (RXN-1781.v; sucrose:sucrose 1'-beta-D-fructosyltransferase): 2 Sucrose = beta-D-Glucose + 1F-beta-D-Fructosylsucrose
- ModelSEED rxn38360 (RXN-1781.e; sucrose:sucrose 1'-beta-D-fructosyltransferase): 2 Sucrose = beta-D-Glucose + 1F-beta-D-Fructosylsucrose
